Automatic matches of the figure's words to Homo sapiens gene names (unchecked): PDLIM3, MAPK1, MAPK3, MAPK11, MAPK12, MAPK13, MAPK14, MAPK8, MAPK9, MAPK10, CRK, AIMP2, GRAP2, AHSA1, POLDIP2, IL6, IL1A, IL1B, TNF

Caption: Schematic summary of the role of KS-induced colitis. Excessive intake of ultra-processed foods means increased exposure to KS. KS exacerbated DSS-induced colitis in a gut microbiota-dependent manner and resulted in gut dysbiosis, especially increasing the abundance of Staphylococcus lentus. Staphylococcus lentus-derived LPDP could interact with PDLIM3 and activate the p38MAPK/NF-κB signaling pathway, and the binding interfaces could be blocked by tubuloside B, a Chinese herbal extract selected by high-throughput screening, to ameliorate colitis. KS 7-ketositosterol, DSS dextran sodium sulfate, LPDP, lysin motif peptidoglycan-binding domain-containing protein, PDLIM3 PDZ and LIM Domain 3
Paper: Ultra-processed foods sourced 7-ketositosterol aggravates colitis through gut dysbiosis induced-PDLIM3 activation. Jing Yan, et al. Gut Microbes. 2025 Nov 24;17(1). PMC12931730, F8
Pathway figure: Schematic summary of the role of KS-induced colitis
